SynGO synapse annotation of C1qc
GO-CAM causal activity model. Organism: Mus musculus.
Rationale: Figure 6i-k: "Using cryo-immuno electron microscopy, we found that C1q protein was localized to and near to the surfaces of presynaptic and postsynaptic structures" "Dual-immunogold analysis in the dentate gyrus molecular layer of aged mice. C1q immunoreactivity (12 nm gold particles, arrows) was detected in close proximity to both presynaptic (green) and postsynaptic (brown) elements. In contrast, synaptophysin immunoreactivity (6 nm gold particles, white arrowheads) was detected inside clearly identifiable presynaptic terminals as well as associated with unidentifiable structures, likely reflecting presynaptic terminals". Experimental description: M&M: "Cryo-immunogold electron microscopy experiments were performed based on the Tokuyasu technique (Tokuyasu, 1980). Briefly, mice were perfused" antibody: "Mouse C1q was purified from normal mouse serum (Genetex) as previously described (Li et al., 2008)," "Immunization of rabbits with purified mouse C1q and subsequent cloning of anti-C1q antibody producing hybridoma cells was done by Epitomics. Antibody-producing hybridoma clones were further selected by ELISA screening and individual antibody clones were further selected and characterized by SDS-PAGE and immunohistochemistry."

Annotated activities:
1. activity of C1qc [PMID 23946404]
   occurs in: extrinsic component of presynaptic membrane (part of glutamatergic synapse (part of hippocampal formation)) [PMID 23946404]

Gene products: C1qc